AR-independent promotion of prostate cancer (PCa) cell proliferation and angiogenesis by the SUMO pathway
The Role of the Small Ubiquitin-Related Modifier (SUMO) Pathway in Prostate Cancer. Panagiotis J. Vlachostergios, et al. Biomolecules. 2012 Jun;2(2):240-255. PMC4030844, F2

Text mining of the figure suggests these Homo sapiens genes: CCND1, SENP1, SENP3, SP3, SUMO1
